Organism: Homo sapiens
Source: iPTMnet

Substrates (phosphorylation sites) (1):
- EIF4G3 (eukaryotic translation initiation factor 4 gamma 3): S1156 (SIGNOR); PMID 22514323

Enzyme: CAMK1G (calcium/calmodulin dependent protein kinase IG)
